Organism: Homo sapiens

Regulation collected from pathway and interaction resources:
1. AR (Androgen receptor) regulates transcription of [this gene product] [HTRIdb; PMID 20610535]
2. HIF1A (Hypoxia-inducible factor 1-alpha) regulates transcription of [this gene product] [HTRIdb; PMID 19828020]

Intercellular roles and location: cell surface, extracellular, intracellular, plasma membrane, receptor, transmembrane, transporter

Target: SLC28A1
Identifier: O00337
Protein name: Sodium/nucleoside cotransporter 1